Caption: Proposed mechanism of the osmotic stress response in S. cerevisiae. The CWI pathway is activated in response to hypoosmotic stress, leading to the dual phosphorylation of Slt2/Mpk1. The HOG pathway is activated in response to hyperosmotic stress conditions and leads to activation of the transcription factor Rlm1.
Paper: Our Paths Might Cross: the Role of the Fungal Cell Wall Integrity Pathway in Stress Response and Cross Talk with Other Stress Response Pathways . Beth Burgwyn Fuchs, et al. Eukaryot Cell. 2009 Nov;8(11):1616-1625. PMC2772411, F2
Pathway figure: Proposed mechanism of the osmotic stress response in S
